Increased delay in heart electrical conduction
Key event 2280, AOP-Wiki

Level of organisation: Organ
Upstream events: Disruption, action potential generation; Altered, Action Potential
Downstream events: Occurrence, cardiac arrhythmia

Part of:
- Increased Muscarinic M2 Receptor leading to Arrhythmia (AOP 551, as key event)
- Inhibition of acetylcholinesterase (AChE) leading to arrhythmias (AOP 559, as key event)

How it works:
Prolonged atrioventricular (AV) conduction time, also referred to as first-degree AV block, occurs when there is an abnormal delay in the conduction of electrical impulses from the atria to the ventricles via the AV node or the His-Purkinje system. This delay is characterized by a longer-than-normal PR interval on an electrocardiogram (ECG), typically exceeding 200 milliseconds in adults.

How it is measured or detected:
Electrocardiogram (ECG) Findings
Prolonged PR Interval: >200 ms (in adults), reflecting delayed conduction through the AV node.
Normal P-wave to QRS relationship: Every P wave is followed by a QRS complex.
Holter Monitoring
Used to evaluate intermittent or progressive AV conduction abnormalities.
Electrophysiology Study (EPS)
Provides detailed mapping of conduction pathways for diagnostic clarification in complex cases.
Blood Tests
Evaluate potential reversible causes (e.g., electrolyte levels, thyroid function).
Electrophysiological Studies
a. Patch-Clamp Recording
Purpose: Measures ionic currents and action potentials in single AV nodal cells.
Key Measurements:
Action Potential Duration (APD): Prolonged APD can contribute to delayed conduction.
Ion Currents:
Calcium Current (ICa): Reduced L-type Ca²⁺ channel activity delays depolarization in the AV node.
Potassium Currents (IK): Altered repolarization currents (e.g., delayed rectifier K⁺ currents) may slow conduction.
Funny Current (If): Dysfunctional pacemaker currents may indirectly affect conduction timing.
Application: Provides detailed insights into the contribution of ion channel dysfunction to conduction delay.
Microelectrode Studies
Purpose: Measures transmembrane potentials in tissue slices or isolated nodal regions.
Key Features:
Detects conduction delay between atrial and ventricular regions.
Identifies specific regions within the AV node where delay occurs.
Optical Mapping
Purpose: Visualizes electrical activity across cardiac tissue at the cellular level.
Key Method:
Use voltage-sensitive dyes to record changes in membrane potential.
Tracks conduction velocity across the AV node and surrounding regions.
Application: Identifies areas of delayed conduction or functional block in the AV node.
Molecular and Cellular Analysis
a. Ion Channel Expression Studies
Purpose: Assesses the expression and function of ion channels critical for AV node conduction.
Key Techniques:
qPCR and Western Blot: Quantify the expression of ion channels like:
L-type Ca²⁺ channels (Cav1.2): Key for depolarization in AV node cells.
HCN Channels: Contribute to pacemaker activity.
Potassium Channels (e.g., Kv, Kir): Involved in repolarization.
Immunostaining: Localizes ion channels in AV nodal cells.
Relevance: Reduced expression or dysfunction of these channels correlates with conduction delays.
b. Connexin Analysis
Purpose: Evaluates gap junction proteins (e.g., Connexin 43, Connexin 45) responsible for cell-to-cell conduction.
Techniques:
Immunohistochemistry or confocal microscopy.
Genetic or pharmacological modulation of connexin function.
Relevance: Decreased gap junction connectivity slows conduction velocity.
Cellular Calcium Handling
Purpose: Measures intracellular calcium transients critical for AV nodal conduction.
Key Method:
Use calcium-sensitive fluorescent dyes (e.g., Fluo-4, Fura-2).
Relevance: Impaired calcium cycling (e.g., reduced Ca²⁺ channel activity) slows depolarization and conduction.
Tissue-Level Functional Studies
AV Node Tissue Slices:
Isolated tissue preparations allow for measurement of conduction delays using extracellular electrodes or optical mapping.
Langendorff-Perfused Hearts:
Enables study of the whole heart, including AV node function, under controlled conditions.
Genetic and Pharmacological Modulation
a. Genetic Models
Knockout or Transgenic Mice: Models with specific ion channel or connexin mutations (e.g., HCN4, Cav1.3) help study the cellular basis of AV conduction delay.
b. Drug Studies
Calcium Channel Blockers (e.g., Verapamil): Induce AV conduction delay to study mechanisms.
Beta-adrenergic Agonists (e.g., Isoproterenol): Test enhancement of AV conduction.
Computational Modeling
Purpose: Simulates ionic currents, action potential propagation, and AV node conduction at the cellular level.
Relevance: Predicts how molecular or cellular changes contribute to prolonged conduction.

Taxonomic applicability:
Causes of Prolonged AV Conduction Time
-
Intrinsic Factors
- Age-related degeneration: Fibrosis or sclerosis of the conduction system.
- Congenital heart disease: Structural abnormalities affecting conduction pathways.
- Primary conduction system disease: Diseases like Lev's or Lenegre's disease.
-
Extrinsic Factors
- Medications: Drugs that slow AV node conduction, such as:
- Beta-blockers.
- Calcium channel blockers (non-dihydropyridines like verapamil and diltiazem).
- Digoxin.
- Antiarrhythmics (e.g., amiodarone).
- Electrolyte imbalances: Hyperkalemia or hypokalemia affecting conduction.
- Autonomic factors: Increased parasympathetic (vagal) tone.
-
Cardiac Conditions
- Ischemic heart disease (e.g., myocardial infarction involving the AV nodal artery).
- Myocarditis or infiltrative diseases (e.g., sarcoidosis, amyloidosis).
- Valvular heart disease (e.g., calcification of the mitral or aortic valve).
-
Systemic Causes
- Infections such as Lyme disease or Chagas disease.
- Endocrine disorders like hypothyroidism.
Clinical Presentation
- Asymptomatic: Often detected incidentally during ECG.
- Symptomatic (rare):
- Fatigue.
- Lightheadedness.
- Syncope (if associated with progression to higher-degree AV block).

References:
Boyett MR, Honjo H, and Kodama I. "The sinoatrial node, a heterogeneous pacemaker structure." Cardiovascular Research, 2000.
Jalife J, Moe GK. "Factors Controlling Pacemaker Action in Cells of the Sinoatrial Node." Circulation Research, 1965.
Mangoni ME, Nargeot J. "Genesis and regulation of the heart automaticity." Physiological Reviews, 2008.
Lev M, Lenegre J. "Pathology of atrioventricular block." American Heart Journal, 1955.
Antzelevitch, C., & Yan, G.-X. (2016). "J-Wave syndromes expert consensus conference report: Emerging concepts and gaps in knowledge." Heart Rhythm, 13(10), e295–e324.
Choi, B.-R., Ziv, O., & Salama, G. (2023). "Conduction delays across the specialized conduction system of the heart: Revisiting atrioventricular node (AVN) and Purkinje-ventricular junction (PVJ) delays." Frontiers in Cardiovascular Medicine, 10, 1158480
Markiewicz-Łoskot, G., Kolarczyk, E., Mazurek, B., Łoskot, M., & Szydłowski, L. (2020). "Prolongation of electrocardiographic T wave parameters recorded during the head-up tilt table test as independent markers of syncope severity in children." International Journal of Environmental Research and Public Health, 17(18), 6605.
Schwartz, P. J., Ackerman, M. J., Antzelevitch, C., Bezzina, C. R., Borggrefe, M., Cuneo, B. F., & Wilde, A. A. M. (2020). "Inherited cardiac arrhythmias." Nature Reviews Disease Primers, 6(1), 58.
Di Diego, J. M., Patocskai, B., Barajas-Martinez, H., Borbáth, V., Ackerman, M. J., Burashnikov, A., & Antzelevitch, C. (2020). "Acacetin suppresses the electrocardiographic and arrhythmic manifestations of the J wave syndromes." PLOS ONE, 15(11), e0242747.